Equation: quinolin-5-ol + A + H2O = 5-hydroxyquinolin-2(1H)-one + AH2
Left side:
- quinolin-5-ol: CHEBI:48993; formula C9H7NO, charge 0; SMILES Oc1cccc2ncccc12
- A [hydrogen acceptor]: CHEBI:13193; formula R, charge 0; SMILES *
- H2O [water]: CHEBI:15377; formula H2O, charge 0; SMILES O
Right side:
- 5-hydroxyquinolin-2(1H)-one: CHEBI:48995; formula C9H7NO2, charge 0; SMILES O=c1ccc2c(O)cccc2[nH]1
- AH2 [hydrogen donor]: CHEBI:17499; formula H2R, charge 0; SMILES [H]*[H]
Reaction SMILES (left to right): OC1=CC=CC2=C1/C=C\C=N/2.*.[H]O[H]>>O=C1/C=C\C2=C(C=CC=C2O)N1.[H]*[H]
Status: approved, chemically balanced.

Literature: PMID:2090161

Enzyme classification: EC 1.3.99.17, quinoline 2-oxidoreductase
Rhea entry RHEA:25912.
